SynGO synapse annotation of Rps10
GO-CAM causal activity model. Organism: Mus musculus.
Rationale: 18/5/2018 Pim rule: NAS_CPLX_1 rationale: Ribosomes are present in the axonal compartment (Fig.1, RL22 used as marker protein using the RiboTag mouse line; electron and fluorescence microscopy) and protein translation is shown to occur in this compartment (PMID:27321671). RS10 is a generally accepted constituent of the ribosome. No functions of RS10 are known independent from the ribosomal complex. Inference to term "ribosome (GO:0005840)" part_of "presynapse (GO:0098793)" is trivial. C_ref CC: SynGO ID #1681 ("presynaptic ribosome") P_inf CC: SynGO ID #3204 P_inf CC additional: - Biesemann et al.(2014), PMID:24413018, TableS1, prep:synapse - Collins et al.(2006), PMID:16635246, consensus, prep:psd - Distler et al.(2014), PMID:25211037, Table S1, prep:synapse Complex membership: RS10 protein is a fixed member of the 40S ribosomal subunit complex. - Shown in crystal structure (PMID:28138070, see Fig.1, name: es10) - GO annotations to "structural constituent of ribosome (GO:0003735)" (ISO and IEA). Experimental description: "In-depth protein profiling of the postsynaptic density from mouse hippocampus using data-independent acquisition proteomics."
Gene products: Rps10

Annotated activities:
1. activity of Rps10 [author statement without traceable support: PMID 25211037]
   occurs in: ribosome (part of presynapse) [PMID 25211037]